# formylmethanofuran:ferredoxin oxidoreductase
KEGG reaction R03015

## Equation
Formylmethanofuran + 2 Oxidized ferredoxin + H2O <=> Methanofuran + 2 Reduced ferredoxin + CO2 + 2 H+

## Compounds
* H2O (C00001, H2O)
* CO2 (C00011, CO2)
* H+ (C00080, H)
* Reduced ferredoxin (C00138)
* Oxidized ferredoxin (C00139)
* Methanofuran (C00862, C34H44N4O15)
* Formylmethanofuran (C01001, C35H44N4O16)

## Substrate-product pairs
* Methanofuran / Formylmethanofuran (RC00197)

## Pathways
* Methane metabolism (map00680)
* Metabolic pathways (map01100)
* Microbial metabolism in diverse environments (map01120)
* Carbon metabolism (map01200)

## Modules
* Methanogenesis, CO2 => methane (M00567)

## Enzymes
* 1.2.99.6 carboxylate reductase (EC 1.2.7.12)

## Orthologs
* formylmethanofuran dehydrogenase subunit A (fwdA, fmdA, K00200)
* formylmethanofuran dehydrogenase subunit B (fwdB, fmdB, K00201)
* formylmethanofuran dehydrogenase subunit C (fwdC, fmdC, K00202)
* formylmethanofuran dehydrogenase subunit D (fwdD, fmdD, K00203)
* 4Fe-4S ferredoxin (fwdH, K00204)
* 4Fe-4S ferredoxin (fwdF, fmdF, K00205)
* 4Fe-4S ferredoxin (fwdG, K11260)
* formylmethanofuran dehydrogenase subunit E (fwdE, fmdE, K11261)

## Cross-references
* RHEA: 19844
